Plausible mechanism of CeO2-induced apoptosis of human colon cancer cells (HCT 116) by ROS-generated mitochondrial-mediated pathway
Pro-Oxidant Therapeutic Activities of Cerium Oxide Nanoparticles in Colorectal Carcinoma Cells. Aparna Datta, et al. ACS Omega. 2020 May 5;5(17):9714-9723. PMC7203694, F8

Possible Homo sapiens genes, matched automatically to the figure's text: MDM2, CASP3, APAF1, BCL2
